MNXR204044: reaction in the MetaNetX namespace

Reaction: PMF (MNXM01) [side 1] + 5-hydroxy-fluvastatin-glucuronide (MNXM1581253) [side 1] = PMF (MNXM01) [side 2] + 5-hydroxy-fluvastatin-glucuronide (MNXM1581253) [side 2]
Mass and charge balanced. Transport between compartments.

The same reaction in each source database:
- VMH 5OHFVSGLUt2: h [extracellular] + 5-hydroxy-fluvastatin-glucuronide [extracellular] => h [cytosol] + 5-hydroxy-fluvastatin-glucuronide [cytosol]
- VMH 5OHFVSGLUt2pp: h [periplasm] + 5-hydroxy-fluvastatin-glucuronide [periplasm] => h [cytosol] + 5-hydroxy-fluvastatin-glucuronide [cytosol]
